MNXR182916: 2,3-Dehydroacyl-CoA:1,2-diacylglycerol O-acyltransferase

Reaction: CoA (MNXM727276) + Triglyceride (MNXM732994) = 1,2-Diacyl-sn-glycerol (MNXM738572) + Dehydroacyl-CoA (MNXM741125)
Not balanced or not checked.
Compounds:
- CoA (MNXM727276; chebi:57287), C21H32N7O16P3S, charge -4, SMILES CC(C)(COP(=O)([O-])OP(=O)([O-])OC[C@H]1O[C@@H](N2C=NC3=C2N=CN=C3N)[C@H](O)[C@@H]1OP(=O)([O-])[O-])[C@@H](O)C(=O)NCCC(=O)NCCS
- Triglyceride (MNXM732994; seedM:cpd11677), C6H5O6*3, charge 0, SMILES [*]C(=O)OCC(COC([*])=O)OC([*])=O
- 1,2-Diacyl-sn-glycerol (MNXM738572; seedM:cpd19004), C5H6O5*2, charge 0, SMILES [*]C(=O)OCC(CO)OC([*])=O
- Dehydroacyl-CoA (MNXM741125; seedM:cpd11707), C24H33N7O17P3S*, charge -4, SMILES [*]/C=C/C(=O)SCCNC(=O)CCNC(=O)[C@H](O)C(C)(C)COP(=O)([O-])OP(=O)([O-])OC[C@H]1O[C@@H](N2C=NC3=C(N)N=CN=C32)[C@H](O)[C@@H]1OP(=O)([O-])[O-]

The same reaction in each source database:
- ModelSEED rxn39358 (2,3-Dehydroacyl-CoA:1,2-diacylglycerol O-acyltransferase): Dehydroacyl-CoA + 1,2-Diacyl-sn-glycerol = CoA + Triglyceride
